Drug: Ibuprofen aluminum (USAN)
KEGG drug D04490

[Properties]
Formula: C26H35AlO5
Exact mass: 454.2300
Mol weight: 454.53

[Efficacy]
Anti-inflammatory, COX inhibitor

[Targets]
PTGS1 (COX1)
PTGS2 (COX2)

[Pathways of the targets]
Arachidonic acid metabolism (hsa00590)

[Metabolism]
Enzyme: CYP2C9

[Class]
Anti-inflammatory
DG01504  Nonsteroidal anti-inflammatory drug (NSAID)
DG01908  Anti-inflammatory drug, propionic acid derivative
Metabolizing enzyme substrate
DG01642  CYP2C9 substrate

[Classification]
Anatomical Therapeutic Chemical (ATC) classification > C CARDIOVASCULAR SYSTEM > C01 CARDIAC THERAPY > C01E OTHER CARDIAC PREPARATIONS > C01EB Other cardiac preparations > C01EB16 Ibuprofen
Anatomical Therapeutic Chemical (ATC) classification > G GENITO URINARY SYSTEM AND SEX HORMONES > G02 OTHER GYNECOLOGICALS > G02C OTHER GYNECOLOGICALS > G02CC Antiinflammatory products for vaginal administration > G02CC01 Ibuprofen
Anatomical Therapeutic Chemical (ATC) classification > M MUSCULO-SKELETAL SYSTEM > M01 ANTIINFLAMMATORY AND ANTIRHEUMATIC PRODUCTS > M01A ANTIINFLAMMATORY AND ANTIRHEUMATIC PRODUCTS, NON-STEROIDS > M01AE Propionic acid derivatives > M01AE01 Ibuprofen
Anatomical Therapeutic Chemical (ATC) classification > M MUSCULO-SKELETAL SYSTEM > M02 TOPICAL PRODUCTS FOR JOINT AND MUSCULAR PAIN > M02A TOPICAL PRODUCTS FOR JOINT AND MUSCULAR PAIN > M02AA Antiinflammatory preparations, non-steroids for topical use > M02AA13 Ibuprofen
Anatomical Therapeutic Chemical (ATC) classification > R RESPIRATORY SYSTEM > R02 THROAT PREPARATIONS > R02A THROAT PREPARATIONS > R02AX Other throat preparations > R02AX02 Ibuprofen
Drug groups > Anti-inflammatory > DG01504  Nonsteroidal anti-inflammatory drug (NSAID) > DG01908  Anti-inflammatory drug, propionic acid derivative > DG00245  Ibuprofen
Drug groups > Metabolizing enzyme substrate > DG01642  CYP2C9 substrate > DG00245  Ibuprofen
Target-based classification of drugs > Enzymes > Oxidoreductases (EC1) > Prostaglandin synthase > PTGS1 (COX1)
Target-based classification of drugs > Enzymes > Oxidoreductases (EC1) > Prostaglandin synthase > PTGS2 (COX2)
Drug metabolizing enzymes and transporters [br08309.html] > Drug metabolizing enzymes

[Comment]
Propionic acid derivative
ATC code: C01EB16 G02CC01 M01AE01 M02AA13 R02AX02
Chemical structure group: DG00245
Product (DG00245): D00126<JP/US> D01122<JP> D06606<JP/US>

[Cross-references]
CAS: 61054-06-6
PubChem: 47206338
J-GLOBAL: J14.679J
